Relations of Homo sapiens DDX41 in PhosphoSitePlus, through Pathway Commons

DDX41 has its phosphorylation controlled by BTK [PMID 25704810, 25814448, 37467105].